Cell_polarity
Type: phenotype
Organism: Homo sapiens
Identifier: SIGNOR-PH213

Curated causal relations that act on it:
- Scribble_complex_DLG1-LLGL1_variant (complex: DLG1, SCRIB, LLGL1) up-regulates Cell_polarity (phenotype) (indirect).
  Evidence (PMID 23397623; Homo sapiens): The Scribble polarity complex or module is one of the three polarity modules that regulate cell polarity in multiple epithelia including blood-tissue barriers. This protein complex is composed of Scribble, Lethal giant larvae (Lgl) and Discs large (Dlg), which are well conserved across species from fruitflies and worms to mammals.
- Scribble_complex_DLG2-LLGL1_variant (complex: SCRIB, LLGL1, DLG2) up-regulates Cell_polarity (phenotype) (indirect).
  Evidence (PMID 23397623; Homo sapiens): The Scribble polarity complex or module is one of the three polarity modules that regulate cell polarity in multiple epithelia including blood-tissue barriers. This protein complex is composed of Scribble, Lethal giant larvae (Lgl) and Discs large (Dlg), which are well conserved across species from fruitflies and worms to mammals.
- Scribble_complex_DLG2-LLGL2_variant (complex: SCRIB, DLG2, LLGL2) up-regulates Cell_polarity (phenotype) (indirect).
  Evidence (PMID 23397623; Homo sapiens): The Scribble polarity complex or module is one of the three polarity modules that regulate cell polarity in multiple epithelia including blood-tissue barriers. This protein complex is composed of Scribble, Lethal giant larvae (Lgl) and Discs large (Dlg), which are well conserved across species from fruitflies and worms to mammals.
- Scribble_complex_DLG3-LLGL1_variant (complex: SCRIB, LLGL1, DLG3) up-regulates Cell_polarity (phenotype) (indirect).
  Evidence (PMID 23397623; Homo sapiens): The Scribble polarity complex or module is one of the three polarity modules that regulate cell polarity in multiple epithelia including blood-tissue barriers. This protein complex is composed of Scribble, Lethal giant larvae (Lgl) and Discs large (Dlg), which are well conserved across species from fruitflies and worms to mammals.
- Scribble_complex_DLG3-LLGL2_variant (complex: SCRIB, LLGL2, DLG3) up-regulates Cell_polarity (phenotype) (indirect).
  Evidence (PMID 23397623; Homo sapiens): The Scribble polarity complex or module is one of the three polarity modules that regulate cell polarity in multiple epithelia including blood-tissue barriers. This protein complex is composed of Scribble, Lethal giant larvae (Lgl) and Discs large (Dlg), which are well conserved across species from fruitflies and worms to mammals.
- Scribble_complex_DLG4-LLGL1_variant (complex: DLG4, SCRIB, LLGL1) up-regulates Cell_polarity (phenotype) (indirect).
  Evidence (PMID 23397623; Homo sapiens): The Scribble polarity complex or module is one of the three polarity modules that regulate cell polarity in multiple epithelia including blood-tissue barriers. This protein complex is composed of Scribble, Lethal giant larvae (Lgl) and Discs large (Dlg), which are well conserved across species from fruitflies and worms to mammals.
- Scribble_complex_DLG4-LLGL2_variant (complex: DLG4, SCRIB, LLGL2) up-regulates Cell_polarity (phenotype) (indirect).
  Evidence (PMID 23397623; Homo sapiens): The Scribble polarity complex or module is one of the three polarity modules that regulate cell polarity in multiple epithelia including blood-tissue barriers. This protein complex is composed of Scribble, Lethal giant larvae (Lgl) and Discs large (Dlg), which are well conserved across species from fruitflies and worms to mammals.
- Scribble_complex_DLG5-LLGL1_variant (complex: SCRIB, LLGL1, DLG5) up-regulates Cell_polarity (phenotype) (indirect).
  Evidence (PMID 23397623; Homo sapiens): The Scribble polarity complex or module is one of the three polarity modules that regulate cell polarity in multiple epithelia including blood-tissue barriers. This protein complex is composed of Scribble, Lethal giant larvae (Lgl) and Discs large (Dlg), which are well conserved across species from fruitflies and worms to mammals.
- Scribble_complex_DLG5-LLGL2_variant (complex: SCRIB, LLGL2, DLG5) up-regulates Cell_polarity (phenotype) (indirect).
  Evidence (PMID 23397623; Homo sapiens): The Scribble polarity complex or module is one of the three polarity modules that regulate cell polarity in multiple epithelia including blood-tissue barriers. This protein complex is composed of Scribble, Lethal giant larvae (Lgl) and Discs large (Dlg), which are well conserved across species from fruitflies and worms to mammals.